Cell biological view of Toll-like receptor function: regulation through compartmentalization
A cell biological view of Toll-like receptor function: regulation through compartmentalization. Gregory M. Barton, et al. Nat Rev Immunol. ;9(8):535-542. PMC3934928, Figure 2

The Toll/IL-1 receptor (TIR) domain-containing adaptors have one of two roles. MYD88 (myeloid differentiation primary response protein 88) and TRIF (TIR domain-containing adaptor protein inducing IFNβ) function as signalling adaptors that biochemically link Toll-like receptors (TLRs) that are found in several organelles to the downstream kinases that define a given signalling pathway. The recruitment of MYD88 to plasma membrane TLRs and of TRIF to endosomal TLRs depends on the sorting adaptors TIRAP (TIR domain- containing adaptor protein) and TRAM (TRIF-related adaptor molecule). Sorting adaptors do not directly engage downstream kinases but instead directly engage signalling adaptors, promoting their delivery to activated receptors. The recruitment of sorting adaptors to specific subcellular locations is controlled by their intrinsic phosphoinositide-binding activity, which restricts their localization to a subset of organelles that contain TLRs. As such, TIRAP and TRAM can recruit their signalling adaptor partners to a subset of organelles. Whether additional sorting adaptors exist to recruit signalling adaptors to the other subcompartments of the cell is currently unknown. IL-1R, interleukin-1 receptor; LPS, lipopolysaccharide; PtdIns(4,5)P2, phosphatidylinositol-4,5-bisphospate; TRAF3, TNFR-associated factor 3.

Possible Homo sapiens genes, matched automatically to the figure's text: TLR4, TLR5, CD14, MYD88, TLR7, TLR9, TIRAP, TRAF3
